MNXR193664: 6-deoxy-6-sulfo-D-fructose transaldolase

Reaction: (2S)-3-sulfolactaldehyde (MNXM145743) + D-sedoheptulose 7-phosphate (MNXM733314) = 6-deoxy-6-sulfo-D-fructose (MNXM145745) + D-erythrose 4-phosphate (MNXM258)
Mass and charge balanced.
Compounds:
- (2S)-3-sulfolactaldehyde (MNXM145743; chebi:90109), C3H5O5S, charge -1, SMILES O=C[C@H](O)CS(=O)(=O)[O-]
- D-sedoheptulose 7-phosphate (MNXM733314; chebi:57483), C7H13O10P, charge -2, SMILES O=C(CO)[C@@H](O)[C@H](O)[C@H](O)[C@H](O)COP(=O)([O-])[O-]
- 6-deoxy-6-sulfo-D-fructose (MNXM145745; chebi:77133), C6H11O8S, charge -1, SMILES O=S(=O)([O-])C[C@H]1OC(O)(CO)[C@@H](O)[C@@H]1O
- D-erythrose 4-phosphate (MNXM258; chebi:16897), C4H7O7P, charge -2, SMILES O=C[C@H](O)[C@H](O)COP(=O)([O-])[O-]
EC numbers: 2.2.1; 2.2.1.14 (6-deoxy-6-sulfo-D-fructose transaldolase)

The same reaction in each source database:
- MetaCyc RXN-22107: 6-deoxy-6-sulfo-D-fructose + D-erythrose 4-phosphate => (2S)-3-sulfolactaldehyde + D-sedoheptulose 7-phosphate
- Rhea 66920: 6-deoxy-6-sulfo-D-fructose + D-erythrose 4-phosphate = (2S)-3-sulfolactaldehyde + D-sedoheptulose 7-phosphate
